# L-Urobilinogen
KEGG compound C05789
Also called: L-Stercobilinogen; Stercobilinogen

[Properties]
  Formula: C33H48N4O6
  Exact mass: 596.3574
  Mol weight: 596.76

[Reactions]
  2 L-Urobilinogen + Oxygen <=> 2 L-Urobilin + 2 H2O (R06255)
  I-Urobilinogen + 4 H+ <=> L-Urobilinogen (R06257)

[Pathways]
  Porphyrin metabolism (map00860)

[Cross-references]
  PubChem: 8084
  ChEBI: 36479 6320
  J-GLOBAL: J37.259E
